New retrosynthetic strategy for the total synthesis of Resolvin D4
Structural insights into Resolvin D4 actions and further metabolites via a new total organic synthesis and validation. Jeremy W. Winkler, et al. J Leukoc Biol. 2018 Jan 29 :10.1002/JLB.3MI0617-254R. PMC6136982, F1

Stable building blocks were synthesized to afford RvD4. (A) The C1-C9 fragment was prepared in nine steps from D-ribose. C14-C22 was accomplished in seven steps and coupled by Sonogashira conditions with C10-C13, synthesized in three steps from commercially available starting material 3-Butyn-1-ol. Sonogashira coupling of precursor C10-C22 with C1-C9 followed by Boland reduction and base hydrolysis afforded RvD4. (B) The biosynthetic pathway of Resolvin D4 involves subsequent enzymatic transformations to a 4,5-epoxide intermediate in a stereo-controlled biosynthesis [, ] to afford the potent pro-resolving mediator RvD4. The conversion pathway by oxidoreductase yields the 17-oxo-RvD4 further metabolite.

Candidate Mus musculus genes, from OCR of the figure and alias matching: oh, H20, Alox15
